# tylactone mycaminosyltransferase
EC 2.4.1.316
Class: Transferases > Glycosyltransferases > Hexosyltransferases
Systematic name: dTDP-alpha-D-mycaminose:tylactone 5-O-beta-D-mycaminosyltransferase
Also called: tylM2 (gene name)

Reaction
tylactone + dTDP-alpha-D-mycaminose = dTDP + 5-O-beta-D-mycaminosyltylactone

Reactions in KEGG
Tylactone + dTDP-D-mycaminose <=> 5-O-beta-D-Mycaminosyltylactone + dTDP (R06450)

Substrates
tylactone; dTDP-alpha-D-mycaminose

Products
dTDP; 5-O-beta-D-mycaminosyltylactone

Pathways
Biosynthesis of 12-, 14- and 16-membered macrolides (map00522)
Metabolic pathways (map01100)
Biosynthesis of secondary metabolites (map01110)

Comment
The enzyme participates in the biosynthetic pathway of the macrolide antibiotic tylosin, which is produced by several species of Streptomyces bacteria. Activity is significantly enhanced by the presence of an accessory protein encoded by the tylM3 gene.

Orthologs
tylactone mycaminosyltransferase (tylMII, K15989)

History
EC 2.4.1.316 created 2014

References
Gandecha AR et al. Analysis of four tylosin biosynthetic genes from the tylLM region of the Streptomyces fradiae genome. Gene 184:197-203 (1997) PMID:9031628
Melancon CE 3rd et al. Characterization of tylM3/tylM2 and mydC/mycB pairs required for efficient glycosyltransfer in macrolide antibiotic biosynthesis. J Am Chem Soc 126:16726-7 (2004) PMID:15612702
